Possible Homo sapiens genes, matched automatically to the figure's text: TLR4, MYD88, IRF3

Caption: IκB, nuclear factor of kappa light polypeptide gene enhancer in B-cells inhibitor (alpha, beta and epsilon isoforms are incorporated into the model); IKK, IκB kinase; LPS, lipopolysaccharide; MyD88, myeloid differentiation primary response gene 88; NF-κB, nuclear factor kappa B; TLR4, toll-like receptor 4; TNFα, tumour necrosis factor alpha; TNFR, tumour necrosis factor receptor; TRIF, Tir-Domain-Containing Adapter-Inducing Interferon-β.
Paper: A Computational Model of Lipopolysaccharide-Induced Nuclear Factor Kappa B Activation: A Key Signalling Pathway in Infection-Induced Preterm Labour. Gemma C. Sharp, et al. PLoS One. 2013;8(7):e70180. PMC3736540, F1
Pathway figure: Computational Model of Lipopolysaccharide-Induced Nuclear Factor Kappa B Activation: A Key Signalling Pathway in Infection-Induced Preterm Labour
